Pathway figure: TR35 Exerts Anti-tumor Effects by Modulating Mitogen-Activated Protein Kinase and STAT3 Signaling in Lung Cancer Cells
Paper: TR35 Exerts Anti-tumor Effects by Modulating Mitogen-Activated Protein Kinase and STAT3 Signaling in Lung Cancer Cells. Zhiyong Shi, et al. Front Cell Dev Biol. 2021;9:723346. PMC8573214, F6
Text mining of the figure suggests these Homo sapiens genes: MAPK8, MAPK9, MAPK10, CRK, MAPK14, MAPK1, AIMP2, GRAP2, AHSA1, POLDIP2, MAPK11, MAPK12, MAPK13, STAT3, MYC, STING1

Caption: Proposed model of the mechanism underlying the TR35 inhibit NSCLC cell growth and proliferation via MAPK and Jak-STAT signaling pathway. Mechanistically, In TR35 treated NSCLC cells, JNK activation in the JNK-STAT3 signaling axis suppresses STAT3 phosphorylation accompanying the p-p38 downregulation, and thereby suppressing the growth and proliferation of NSCLC cells.
